Organism: Homo sapiens
Source: CORUM
Cell line: HEK293FT cells
Purification: anti tag coimmunoprecipitation; molecular sieving; confocal microscopy
Reference: PMID 30072378

Subunits (2):
- MOB4 (MOB family member 4, phocein): MOB-like protein phocein
- STK26 (serine/threonine kinase 26): Serine/threonine-protein kinase 26

Complex: MOB4-STK26 complex
The MOB4-STK26 complex is a noncanonical regulator of the Hippo–YAP pathway. STK26 auto-phosphorylation at Thr-327/328 is critical for binding MOB4
Synonyms: MOB4-MST4 complex
Functions: regulation of hippo signaling
Disease: In contrast to the tumor-suppressor effect of the MST1-MOB1 complex, the MOB4-STK26 promoted growth and migration of PANC-1 cells (pancreatic cancer).
